MIB1
Type: protein
Organism: Homo sapiens
Identifier: Q86YT6
Protein name: E3 ubiquitin-protein ligase MIB1

Curated causal relations that act on it:
1. CDK5 (Cyclin-dependent kinase 5) up-regulates the activity of MIB1 by phosphorylation.
  Evidence (PMID 21763614; Homo sapiens): Similar to the mechanism of PAR-1 regulation of Mib in neurogenesis, CDK5 phosphorylation is proposed to enhance Mib1 ligase activity leading to destabilization. The cyclin dependent kinase 5 (CDK5) enriched in neurons phosphorylates Mib1 and suppresses the inhibitory effects of Mib1 on neurite morphology.
2. Ub:E2 (complex: E2 conjugating enzyme, Ubiquitin) up-regulates the activity of MIB1 by ubiquitination.
  Evidence (PMID 34199813; Homo sapiens): The ubiquitination process is mediated sequentially by three classes of enzymes consisting of a Ub-activating enzyme E1, a Ub-conjugating enzyme E2, and a Ub ligase E3. Ub is first activated by E1 in an adenosine 5′-triphosphate (ATP)-dependent manner t
3. MIB1 (E3 ubiquitin-protein ligase MIB1) destabilizes MIB1 by polyubiquitination.
  Evidence (PMID 12351649; in vitro): The RING finger motifs of DIP-1 have E3 ligase activity that can auto-ubiquitinate DIP-1 in vitro. In vivo, DIP-1 is detected as a polyubiquitinated protein, suggesting that the intracellular levels of DIP-1 are regulated by the ubiquitin-proteasome system.